Reaction: CO2 + Keto mycolate (1 cyclopropanated rings) + CoA + AMP = Carboxy hexacosanoyl-CoA + Cyclopropanated methyl hydroxy keto meroacid AMP (1 cyclopropane ring) + 2 H2O
Not balanced or not checked.
Compounds:
- CO2 (MNXM13; chebi:16526), CO2, charge 0, SMILES O=C=O
- Keto mycolate (1 cyclopropanated rings) (MNXM5196; biggM:mkmycolate)
- CoA (MNXM727276; chebi:57287), C21H32N7O16P3S, charge -4, SMILES CC(C)(COP(=O)([O-])OP(=O)([O-])OC[C@H]1O[C@@H](N2C=NC3=C2N=CN=C3N)[C@H](O)[C@@H]1OP(=O)([O-])[O-])[C@@H](O)C(=O)NCCC(=O)NCCS
- AMP (MNXM728294; chebi:456215), C10H12N5O7P, charge -2, SMILES NC1=NC=NC2=C1N=CN2[C@@H]1O[C@H](COP(=O)([O-])[O-])[C@@H](O)[C@H]1O
- Carboxy hexacosanoyl-CoA (MNXM2219; biggM:chexccoa)
- Cyclopropanated methyl hydroxy keto meroacid AMP (1 cyclopropane ring) (MNXM7227; biggM:mkmeroacidcyc1AMP)
- H2O (WATER; mnx:WATER), H2O, charge 0, SMILES [H]O[H]

The same reaction in each source database:
- BiGG: AMP C10H12N5O7P + CO2 CO2 + Coenzyme A + 2 H+ + Keto mycolate (1 cyclopropanated rings) = 2 H2O H2O + Cyclopropanated methyl hydroxy keto meroacid AMP (1 cyclopropane ring) + Carboxy hexacosanoyl-CoA
- ModelSEED: 2 H2O + carboxy hexacosanoyl-CoA + cyclopropanated methyl hydroxy keto meroacid AMP (1 cyclopropane ring) = CoA + CO2 + AMP + 2 H+ + keto mycolate (1 cyclopropanated rings)

Names: Mycolic Acid Condensation; Mycolic-Acid-Condensation; MYCON5

Source identifiers: BiGG MYCON5, ModelSEED rxn10650
MetaNetX MNXR101788
